MNXR174040: autoinducer synthase

Reaction: S-methyl-5'-thioadenosine + Acyl-homoserine-lactones + ACP = S-adenosyl-L-methionine + Acyl-[acyl-carrier protein]
Not balanced or not checked.
Compounds:
- S-methyl-5'-thioadenosine (MNXM1101977; chebi:17509), C11H15N5O3S, charge 0, SMILES CSC[C@H]1O[C@@H](N2C=NC3=C2N=CN=C3N)[C@H](O)[C@@H]1O
- Acyl-homoserine-lactones (MNXM491062; seedM:cpd22307), C5H6NO3*, charge 0, SMILES [*]C(=O)N[C@H]1CCOC1=O
- ACP (MNXM740696; seedM:cpd11493)
- S-adenosyl-L-methionine (MNXM1363767; chebi:59789), C15H23N6O5S, charge 1, SMILES C[S+](CC[C@H]([NH3+])C(=O)[O-])C[C@H]1O[C@@H](N2C=NC3=C2N=CN=C3N)[C@H](O)[C@@H]1O
- Acyl-[acyl-carrier protein] (MNXM729096; seedM:cpd11628)
EC numbers: 2.3.1.184 (acyl-homoserine-lactone synthase)

The same reaction in each source database:
- ModelSEED rxn17470 (autoinducer synthase; 2.3.1.184-RXN.c; AHL synthase; AHS; AHSL synthase; AhyI; AinS; AinS protein; EsaI; ExpISCC1, ExpISCC3065; LasI; LasR; LuxI; LuxI protein; LuxM; N-acyl homoserine lactone synthase; RhlI; YspI; acyl homoserine lactone synthase; acyl-[acyl carrier protein]:S-adenosyl-L-methionine acyltranserase (lactone-forming, methylthioadenosine-releasing); acyl-[acyl-carrier protein]:S-adenosyl-L-methionine acyltranserase (lactone-forming, methylthioadenosine-releasing); acyl-homoserine lactone synthase; acyl-homoserine-lactone synthase; acyl-homoserinelactone synthase; acylhomoserine lactone synthase; autoinducer synthesis protein rhlI): S-Adenosyl-L-methionine + Acyl-[acyl-carrier protein] = 5-Methylthioadenosine + ACP + Acyl-homoserine-lactones
